Reaction: NADP+ + 1-Palmitoylglycerol 3-phosphate <-> H+ + NADPH + Palmitoylglycerone phosphate (SABIO-RK)
Pathways: Glycerophospholipid metabolism
KEGG Reaction: R03357
MetaNetX Reaction: MNXR108117
Rhea Reaction: 17342
MetaCyc Reaction: ACYLGLYCERONE-PHOSPHATE-REDUCTASE-RXN

Cavia porcellus: acylglycerone-phosphate reductase (EC 1.1.1.101). Source: Subcellular distribution and properties of acyl/alkyl dihydroxyacetone phosphate reductase in rodent livers (PMID 3954368).
  NADPH + Palmitoylglycerone phosphate + H+ => 1-Palmitoylglycerol 3-phosphate + NADP+; tissue liver; rate law Michaelis-Menten; pH 6.5, 37 °C; Vmax 4.367e-06 mol s^-1 g^-1, concentration(Palmitoylglycerone phosphate) 0.00017 M, Km(NADPH) 6e-05 M
  Palmitoylglycerone phosphate + NADPH + H+ => NADP+ + 1-Palmitoylglycerol 3-phosphate; tissue liver; rate law Michaelis-Menten; pH 6.5, 37 °C; Km(NADPH) 2e-05 M, Vmax 3.467e-07 mol s^-1 g^-1, concentration(Palmitoylglycerone phosphate) 0.00017 M
Cavia porcellus: acylglycerone-phosphate reductase (EC 1.1.1.101). Source: Enzymatic reduction of alkyl and acyl derivatives of dihydroxyacetone phosphate by reduced pyridine nucleotides (PMID 4403490).
  NADPH + Palmitoylglycerone phosphate + H+ => NADP+ + 1-Palmitoylglycerol 3-phosphate; tissue liver; rate law Michaelis-Menten; pH 7.4, 37 °C; Km(NADPH) 5e-05 M, concentration(Palmitoylglycerone phosphate) 0.1 M, concentration(NADPH) 1e-05 to 5e-05 M, Vmax 5.5e-07 mol s^-1 g^-1
Mus musculus: acylglycerone-phosphate reductase (EC 1.1.1.101).
  Palmitoylglycerone phosphate + H+ + NADPH => 1-Palmitoylglycerol 3-phosphate + NADP+; rate law Michaelis-Menten; pH 7.4, 37 °C; concentration(NADPH) 1e-05 to 5e-05 M, Km(NADPH) 1e-05 M, concentration(Palmitoylglycerone phosphate) 0.05 M, Vmax 3.833e-07 mol s^-1 g^-1
Rattus norvegicus: acylglycerone-phosphate reductase (EC 1.1.1.101). Source: Enzymatic reduction of alkyl and acyl derivatives of dihydroxyacetone phosphate by reduced pyridine nucleotides (PMID 4403490).
  Palmitoylglycerone phosphate + NADPH + H+ => NADP+ + 1-Palmitoylglycerol 3-phosphate; tissue brain; rate law Michaelis-Menten; pH 7.4, 37 °C; Km(NADPH) 7e-06 M, Vmax 5.167e-08 mol s^-1 g^-1, concentration(NADPH) 1e-05 to 5e-05 M, concentration(Palmitoylglycerone phosphate) 0.05 M